Reaction: chaetoglobosin J (MNXM103680) + NAD(P) (MNXM137) + 2 H2O (WATER) = cytoglobosin D (MNXM1100892) + NAD(P)H (MNXM162231) + O2 (MNXM735438)
Not balanced or not checked.
Compounds:
- chaetoglobosin J (MNXM103680; chebi:68735), C32H36N2O4, charge 0, SMILES CC1=C[C@@H]2/C=C/C[C@H](C)/C=C(\C)[C@@H](O)C(=O)/C=C/C(=O)[C@]23C(=O)N[C@@H](CC2=CNC4=CC=CC=C24)[C@@H]3[C@@H]1C
- NAD(P) (MNXM137; metacycM:NAD-P-OR-NOP), C21H25N7O14P2*, charge -1, SMILES [*]O[C@@H]1[C@H](O)[C@@H](COP(=O)([O-])OP(=O)([O-])OC[C@H]2O[C@@H]([N+]3=CC=CC(C(N)=O)=C3)[C@H](O)[C@@H]2O)O[C@H]1N1C=NC2=C(N)N=CN=C21
- H2O (WATER; mnx:WATER), H2O, charge 0, SMILES [H]O[H]
- cytoglobosin D (MNXM1100892; metacycM:CPD-17429), C32H38N2O4, charge 0, SMILES CC1=C[C@@H]2/C=C/C[C@H](C)/C=C(\C)[C@@H](O)[C@@H](O)/C=C/C(=O)[C@]23C(=O)N[C@@H](CC2=CNC4=CC=CC=C24)[C@@H]3[C@@H]1C
- NAD(P)H (MNXM162231; metacycM:NADH-P-OR-NOP), C21H26N7O14P2*, charge -2, SMILES [*]O[C@@H]1[C@H](O)[C@@H](COP(=O)([O-])OP(=O)([O-])OC[C@H]2O[C@@H](N3C=CCC(C(N)=O)=C3)[C@H](O)[C@@H]2O)O[C@H]1N1C=NC2=C1N=CN=C2N
- O2 (MNXM735438; chebi:15379), O2, charge 0, SMILES O=O

The same reaction in each source database:
- ModelSEED: O2 + H+ + NADH-P-OR-NOP + cytoglobosin D = 2 H2O + NAD-P-OR-NOP + chaetoglobosin J

Names: cytoglobosin D oxidase

Source identifiers: ModelSEED rxn44600
MetaNetX MNXR185817
